2beta-carbomethoxy-3beta-(4-iodophenyl)tropane
Mus musculus, Comparative Toxicogenomics Database, MeSH C069723

2beta-carbomethoxy-3beta-(4-iodophenyl)tropane binds to protein:
- Slc6a4 (PMID 15972295)
